isotrichodermin (cpd34840) in ModelSEED biochemistry

formula C17H24O4, charge 0, mass 292.374; SMILES CC(=O)O[C@@H]1C[C@@]2(C)C3(CO3)[C@@H]1O[C@@H]1C=C(C)CC[C@@]12C; InChIKey OZXJPPYWZVBMGW-DAUWQXBBSA-N

MetaCyc CPD-18409

Formed in:
- Acetyl-CoA + 3-hydroxytrichothecene <=> CoA + isotrichodermin (rxn42892)
Consumed in:
- O2 + Reduced flavin + isotrichodermin <=> H2O + H+ + Flavin + 15-O-deacetylcalonectrin (rxn41739)